Regulated entity: PLEC
Type: protein
Organism: Homo sapiens
Identifier: Q15149
Protein name: Plectin

Curated causal relations that act on it:
- TP63 (Tumor protein 63) increases the expression of PLEC by transcriptional regulation.
  Evidence (PMID 28595999; Mus musculus): Here we show that in the developing skin, epidermal progenitor cells of mice lacking p63 transcription factor display alterations in the nuclear shape accompanied by a marked decrease in expression of several nuclear envelope-associated components (Lamin B1, Lamin A/C, Sun1, Nesprin-3, Plectin) compared with controls. Furthermore, chromatin immunoprecipitation-quantitative PCR assay showed enrichment of p63 on Sun1, Syne3, and Plec promoters, suggesting them as p63 targets.
- CDK1 (Cyclin-dependent kinase 1) down-regulates PLEC by phosphorylation at Thr4539 (GGLIEPDtPGRVPLD); acting in CyclinB/CDK1.
  Evidence (PMID 8626512; Homo sapiens, HeLa cell): Identification of plectin as a substrate of p34cdc2 kinase and mapping of a single phosphorylation site. threonine 4542 was identified as the major target for the kinase. Phosphorylation of plectin by cyclin-dependent kinase 1/cyclin b (cdk1/cycb) kinase has been reported to abolish its cross-linking function during mitosis. Here, we induced phosphorylation of plectin in prepared fractions of hela cells by adding activated cdk1/cycb kinase. Consequently, there was significant dissociation of the centrosome from the nuclear membrane.
  Evidence (PMID 19709076; Homo sapiens): Identification of plectin as a substrate of p34cdc2 kinase and mapping of a single phosphorylation site. threonine 4542 was identified as the major target for the kinase. Phosphorylation of plectin by cyclin-dependent kinase 1/cyclin b (cdk1/cycb) kinase has been reported to abolish its cross-linking function during mitosis. Here, we induced phosphorylation of plectin in prepared fractions of hela cells by adding activated cdk1/cycb kinase. Consequently, there was significant dissociation of the centrosome from the nuclear membrane.
- CyclinB/CDK1 (complex: CDK1, CCNB1) down-regulates PLEC by phosphorylation at Thr4539 (GGLIEPDtPGRVPLD).
  Evidence (PMID 19709076; Homo sapiens, HeLa cell): Identification of plectin as a substrate of p34cdc2 kinase and mapping of a single phosphorylation site. threonine 4542 was identified as the major target for the kinase. Phosphorylation of plectin by cyclin-dependent kinase 1/cyclin b (cdk1/cycb) kinase has been reported to abolish its cross-linking function during mitosis. Here, we induced phosphorylation of plectin in prepared fractions of hela cells by adding activated cdk1/cycb kinase. Consequently, there was significant dissociation of the centrosome from the nuclear membrane.
  Evidence (PMID 8626512; Homo sapiens, HeLa cell): Identification of plectin as a substrate of p34cdc2 kinase and mapping of a single phosphorylation site. threonine 4542 was identified as the major target for the kinase. Phosphorylation of plectin by cyclin-dependent kinase 1/cyclin b (cdk1/cycb) kinase has been reported to abolish its cross-linking function during mitosis. Here, we induced phosphorylation of plectin in prepared fractions of hela cells by adding activated cdk1/cycb kinase. Consequently, there was significant dissociation of the centrosome from the nuclear membrane.